Reaction: octadecanoyl-CoA (MNXM1104352) + H2O (WATER) = H(+) (MNXM1) + octadecanoate (MNXM236) + CoA (MNXM727276)
Mass and charge balanced.

The same reaction in each source database:
- BiGG: Coenzyme A + H+ + Octadecanoate (n-C18:0) = H2O H2O + Stearoyl-CoA (n-C18:0CoA)
- KEGG: Stearoyl-CoA + H2O <=> CoA + Octadecanoic acid
- MetaCyc: stearoyl-CoA + H2O => H+ + stearate + coenzyme A
- Rhea: octadecanoyl-CoA + H2O = octadecanoate + CoA + H(+)
- SABIO-RK: H2O + Stearoyl-CoA = Coenzyme A + Stearate
- ModelSEED: H2O + strcoa = CoA + H+ + ocdca
- VMH: Water + Stearoyl-CoA (n-C18:0CoA) => h + Coenzyme A + octadecanoate (n-C18:0)

Names: Fatty-acid-CoA thioesterase (octadecanoate); Peroxisomal acyl CoA thioesterase; RE0344; stearoyl-CoA hydrolase; Stearoyl-CoA hydrolase; R08174; acyl-CoA thioesterase; acyl-coa thiolase (c18:0); fatty-acid-CoA thioesterase (octadecanoate); RXN-9624.m; RXN-9624.x; palmitoyl-CoA hydrolase; acyl-CoA hydrolase; palmitoyl-protein hydrolase
EC numbers: 3.1.2.2 (palmitoyl-CoA hydrolase); 3.1.2.20 (acyl-CoA hydrolase); 3.1.2.22 (palmitoyl-protein hydrolase)
Source identifiers: BiGG FACOAE180, BiGG PTE8x, BiGG RE0344M, KEGG R08174, MetaCyc RXN-9624, Rhea 30139, SABIO-RK 6573, ModelSEED rxn08444, ModelSEED rxn17811, ModelSEED rxn25709, VMH FACOAE180, VMH RE0344C, VMH RE0344M, VMH RE0344X
MetaNetX MNXR190988
